Candidate Homo sapiens genes, from OCR of the figure and alias matching: NLRP3, GSDMD, GSDME, GSDMC

Caption: Diagram of pyroptosis pathway following spinal cord injury (created by Biorender)
Paper: Microglial pyroptosis as a therapeutic target after traumatic spinal cord injury: current progress and future directions. Lei Shi, et al. Front Immunol. 2025;16(NA). PMC12411187, F1
Pathway figure: Microglial pyroptosis as a therapeutic target after traumatic spinal cord injury: current progress and future directions
